quercitrin
Homo sapiens, Comparative Toxicogenomics Database, MeSH C012526

Quercitrin results in increased expression of mRNA:
- ABCF2, ACBD7, ADGRG7, ADGRV1, ADRA2C, AHNAK2, ALKBH7, AR, ARAP2, ASB6, CASP8, CCRL2, CELSR3, CEP95, CERS5, CYP26B1, EEIG1, EGR2, EPAS1, ERI2, F2RL1, F3, FAIM, FAM3C, FAM43A, FAM50A, FAS, FLG, FZD4, GABBR2, GALK2, GALR3, GIMAP6, GOLIM4, GPR137B, GPR173, GPR174, GPR19, GPR4, GPR63, GPR83, HAVCR2, HGF, HMGA2, IRF2BP2, JAML, JPT2, KDM3A, KDR, KEAP1, KLHL28, LINC01558, LPAR3, LPAR5, MAT2A, MC1R, MYOM2, NFRKB, NPBWR1, NPY5R, ODC1, OGA, OGFOD2, OMA1, P2RX2, P2RX3, P2RY11, PGA3, PIDD1, POLH, POMT2, PSD4, PTGDR2, RBAK, RBM15B, RBM38, RBM39, RIOK1, SAP18, SERTAD1, SLC7A9, SLFNL1, SMAD3, SMPD1, SP4, SPATA18, SRD5A3, SRRM2, SUGCT, SUGP1, THSD1, TMEM242, U2AF2, UTS2R, VN1R1, ZAN, ZCCHC14, ZCCHC18, ZNF502 (PMID 25193878)

Quercitrin results in decreased expression of mRNA:
- ABCC4, ACBD6, ADGRB1, ADGRF1, ADGRG1, ADGRG6, ADK, ANAPC15, ATG7, BDKRB1, TSLIG2, CAMK2B, CCR9, CD302, CD38, CDH1, CDKN3, CFAP298, CHD2, COL3A1, COQ3, CRISP1, CRYZL1, CTDSPL2, DCUN1D5, DDX19B, DELE1, DTWD1, ERCC1, ERCC2, EVA1A, F2RL2, FAHD2A, FAM216A, FDCSP, GLIPR1, GSTP1, HMGB2, HNF4A, IL15, INO80C, KRT81, LPAR6, NAA38, MCTS1, MRPL12, MRPL22, NMUR1, NPFFR2, NUAK2, P2RY6, PATZ1, PEX16, PLGRKT, POC1A, POLRMT, POU5F2, PRR3, PSMA6, PSMA8, PSMB6, PSMB9, PTPRU, RBKS, RCHY1, RNF14, SAT1, SF3B1, SLC16A13, SLC16A4, SLC25A40, SLC39A8, SLC67A1, SORL1, TCEA1, TCEA2, TFB1M, TGIF2, TGM2, TMEM160, TMEM208, TMX1, TNFRSF1A, TNFRSF1B, TP63, TSPAN14, VWA8, WDR33, WWOX (PMID 25193878)

Quercitrin affects the expression of mRNA:
- ACTN1, ACTN4, BAIAP2, CD74, CLDN10, CLDN23, CLDN4, CLDN8, CSNK2A1, CSNK2A2, CTSB, DGKQ, F11R, GADD45A, HLA-A, HLA-DQA1, HLA-DRB4, HLA-E, HSP90AA1, HSPA1L, HSPA6, HSPA8, IFNA1, IFNA6, IGF1R, INPP4A, INPP5D, INSR, ITGB1, KAT5, KIR2DL3, KIR2DL4, KIR2DS5, KIR3DL3, LEF1, MSN, MYL2, MYL9, OCLN, PIK3C2A, PIK3R1, PLCB2, PLCE1, PRKCB, PTK2B, RAC3, RAP1A, ROCK1, SNAI2, SORBS1, SRC, TCF7, WAS (PMID 25193878)

Quercitrin results in decreased activity of protein:
- CYP1A1, CYP1B1 (PMID 16271822)
- DHRS11 (PMID 30926317)

Quercitrin results in increased activity of protein:
- CASP3 (PMID 25193878)

Interactions in context:
- quercitrin promotes the reaction [Elacridar inhibits the reaction [ABCB1 protein results in decreased uptake of Rhodamine 123]] (PMID 34217736)

Effects on cell and tissue processes:
- quercitrin results in increased positive regulation of apoptotic process, in Lung, Cell Line, Tumor (PMID 25193878)
- quercitrin results in decreased positive regulation of cell population proliferation, in Lung, Cell Line, Tumor (PMID 25193878)
